MNXR132412: methanol dehydrogenase (cytochrome c)

Reaction: formaldehyde (MNXM1364673) + H(+) (MNXM1) + pyrroloquinoline quinol (MNXM765) = pyrroloquinoline quinone (MNXM601) + methanol (MNXM729799)
Mass and charge balanced.
EC numbers: 1.1.2.7 (methanol dehydrogenase (cytochrome c)); 1.1.99.8 (Transferred entry: 1.1.2.7 and 1.1.2.8)

The same reaction in each source database:
- SABIO-RK 1387: Methanol + PQQ = Formaldehyde + PQQH2
- ModelSEED rxn00847: Pyrroloquinoline-quinone + Methanol = Formaldehyde + PQQH2
